Myclobutanil: biotransformation pathway (enviPath, EAWAG-SOIL)

The aerobic degradation was reflected by the oxidation of the alkyl side chain to a carboxylic acid and also the oxidation of the cyano group to a carboxylic acid. The rate of degradation of the a.s. was calculated using linear regression assuming first order kinetics. The DT50 were 192, 465 and 574 days The levels of major metabolites were 0.2-9.2% at day 120. A maximum level of 10.2% was reached at day 76 in LUFA 3A soil. The major unknown peak was shown to contain 4 distinct components. The largest component (6% AR) was identified as the butyric acid of myclobutanil a second metabolite (2% AR) was identified as butyric diacid metabolite of myclobutanil; the other 2 metabolites could not be identified. Mineralization accounts for 0.2-1.7% AR at day 120. Bound residues account for 4.1-15.9% AR at day 120. Further analysis of the bound residues at day 120 showed that 0-7.7%, 2.1-10.6% and 1.1-4.7% of the applied radioactivity was associated with the humin (irreversibly bound), fulvic acid and humic acid fractions, respectively.